Organism: Homo sapiens
Modification: phosphorylation

Substrates and sites (the sources may list a subunit or partner of the modifying enzyme):
- AKT1: Thr308 [NCI-PID, PhosphoSite; PMID 16787925]
- PIK3R1: Ser308 [KEA; PMID 14729945, 8313897, 9446654]; Ser338 [KEA; PMID 14729945, 8313897, 9446654]; Ser608 [HPRD, KEA, PhosphoSite, REACH, RLIMS-P, SIGNOR, phosphoELM; PMID 14729945, 8313897, 9446654, 24095650]
- RPS6KB1: Thr252 [HPRD, PhosphoSite, phosphoELM]; Thr390 [HPRD, KEA, PhosphoSite, phosphoELM; PMID 11279232, 18669648, 20068231]; Thr412 [HPRD, PhosphoSite, phosphoELM]
- TPM1: Ser61 [KEA, PhosphoSite, SIGNOR, phosphoELM; PMID 16094730]

Enzyme: PIK3CA
Protein name: Phosphatidylinositol 4,5-bisphosphate 3-kinase catalytic subunit alpha isoform